Cdk11b (MGI:MGI:88353)
Organism: Mus musculus
Type: Gene Ontology causal activity model

Annotated activities:
- Cdk11b acts causally upstream of or within mitotic sister chromatid cohesion, centromeric [PMID 24436071]
- Cdk11b acts causally upstream of or within blastocyst development [PMID 15060143]
- Cdk11b acts causally upstream of or within regulation of mitotic nuclear division [PMID 15060143]
- Cdk11b acts causally upstream of or within negative regulation of apoptotic signaling pathway [PMID 15060143]
Other statements:
- Cdk11b (located in nucleus) [PMID 15060143]